SAMD4B (sterile alpha motif domain containing 4B)
Signalling relations curated in SPIKE. Organism: Homo sapiens.

- Interacts with: YWHAB (Y2H) [PMID 15324660, 17145710, 17353931]; YWHAG (Y2H) [PMID 15324660, 17145710, 17353931]; YWHAZ (Y2H) [PMID 15161933, 17145710, 17353931]; YWHAQ (Y2H) [PMID 15324660, 17145710, 17353931]